Pathway figure: Signaling cascade of non-canonical Wnt/PCP and Wnt/Ca2+ pathway
Paper: Unraveling Cancer’s Wnt Signaling: Dynamic Control through Protein Kinase Regulation. Deniz Tümen, et al. Cancers (Basel). 2024 Aug;16(15). PMC11312265, F2
Candidate Homo sapiens genes, from OCR of the figure and alias matching: ROR2, ROR1, RYK, PTK7, DAAM1, RHO, RAC1, CDC42, NLK, CTNNB1

Caption: Signaling cascade of non-canonical Wnt/PCP and Wnt/Ca2+ pathway. The Wnt/PCP is activated upon specific Wnt ligand binding to several transmembrane receptors including ROR1/2, RYK, PTK7, and Frizzled. This results in the activation of several GTPases through direct interaction with the Dvl/Daam1/WGEF complex (Roh), with the Dvl/Daam1 complex (Profilin, PI3K), or with Dvl (Rac1) alone. Activated GTPases either induce formation, polymerization, or reorganization of the cytoskeleton. Wnt/Ca2+ signaling is activated upon binding of specific Wnt ligands to the corresponding Frizzled receptor. IP3-mediated release of Ca2+ ions from the endoplasmic reticulum into the cytosol positively modulates the kinase activity of PKC which in turn phosphorylates and activates Cdc42. Cdc42 and CamKII together phosphorylate and activate p38 MAPK. Activated p38 MAPK and Ca2+-dependent activation of calcineurin are essential for the phosphorylation and activation of NFAT [44]. NF-κB is also a direct target of MAP kinases that phosphorylate and activate it. Transcriptional activation of both, NFAT and NF-κB regulate tissue separation and ventral fate during embryogenesis. On the other hand, Ca2+ release is also responsible for CamKII activation. In a subsequent phosphorylation cascade, activated TAK and NLK prevent the assembly of β-catenin and TCF/LEF, thus, inhibiting the β-mediated transcriptional activation of downstream genes. Black arrows indicate the activation of the respective downstream proteins within the Wnt-signaling cascade. Green arrows indicate transcriptional activation of genes. Red “inhibition” arrow indicated the inhibition of proteins. This illustration was created with BioRender.com (accessed on 24 July 2024)
